Regulon: AcrR regulon
Organism: Citrobacter koseri ATCC BAA-895
Source: RegPrecise 3
Regulator type: Transcription factor
Regulation mode: repressor
Size: 3 genes in 2 operons
Method: comparative genomics reconstruction; positions are relative to the first gene's start codon
Biological process: Multidrug resistance
Effector: Rhodamine 6G; Ethidium bromide; Proflavin
Regulator family: TetR
Regulator locus tag: CKO_02687
Regulog: AcrR - Enterobacteriales

Regulated operons:
Operon acrA-acrB
  Site: TACATACATTTGTGGATGTATGTA at -113 (score 7.8)
  acrA (CKO_02688): acriflavine resistance protein A
  acrB (CKO_02689): acriflavin resistance protein B
Operon acrR
  Site: TACATACATCCACAAATGTATGTA at -52 (score 6.9)
  acrR (CKO_02687): acrAB operon repressor
